5-hydroxytryptamine receptor 1
KEGG ortholog K04153
Symbol: HTR1

## Pathways
* cAMP signaling pathway (map04024)
* Neuroactive ligand-receptor interaction (map04080)
* Neuroactive ligand signaling (map04082)
* Serotonergic synapse (map04726)
* Taste transduction (map04742)

## Diseases
* Menstrual cycle-dependent periodic fever (H02773)

## Functional classification
* KEGG Orthology (KO) > Brite Hierarchies > Protein families: signaling and cellular processes > G protein-coupled receptors
* G protein-coupled receptors > Rhodopsin family > Biogenic amine > Serotonin

## Genes in model organisms
* Homo sapiens (human): HTR1A, HTR1B, HTR1D, HTR1E, HTR1F
* Mus musculus (house mouse): Htr1a, Htr1b, Htr1d, Htr1f
* Drosophila melanogaster (fruit fly): 5-HT1B, 5-HT1A
* Caenorhabditis elegans (nematode): ser-4
* Rattus norvegicus (rat): Htr1a, Htr1b, Htr1d, Htr1f
* Danio rerio (zebrafish): htr1aa, htr1fb, htr1fa, htr1e, htr1d, htr1b, htr1ab

## Cross-references
* GO: 0004993
* TC: 9.A.14.3.6

## References
* Xie Z et al. Serotonin 5-HT1B and 5-HT1D receptors form homodimers when expressed alone and heterodimers when co-expressed. FEBS Lett 456:63-7 (1999) doi:10.1016/S0014-5793(99)00918-7
* Aune TM et al. Expression of 5HT1a receptors on activated human T cells. Regulation of cyclic AMP levels and T cell proliferation by 5-hydroxytryptamine. J Immunol 151:1175-83 (1993) PMID:8393041
* Hamblin MW et al. Molecular cloning and functional characterization of a human 5-HT1B serotonin receptor: a homologue of the rat 5-HT1B receptor with 5-HT1D-like pharmacological specificity. Biochem Biophys Res Commun 184:752-9 (1992) PMID:1315531
